EC 2.1.1.145, trans-aconitate 3-methyltransferase (SABIO-RK enzyme)
Other names: S-adenosyl-L-methionine:(E)-prop-1-ene-1,2,3-tricarboxylate 3'-O-methyltransferase
Class: Transferases > Transferring one-carbon groups > Methyltransferases

Reactions measured:
- S-Adenosyl-L-methionine + trans-Aconitate <-> S-Adenosyl-L-homocysteine + (E)-2-(Methoxycarbonylmethyl)butenedioate
- S-Adenosyl-L-methionine + 2-Isopropylmaleate <-> Unknown + S-Adenosyl-L-homocysteine
- S-Adenosyl-L-methionine + Isopropylfumarate <-> Unknown + S-Adenosyl-L-homocysteine
- S-Adenosyl-L-methionine + (2R,3S)-3-Isopropylmalate <-> Unknown + S-Adenosyl-L-homocysteine
- S-Adenosyl-L-methionine + (2S,3R)-3-Isopropylmalate <-> Unknown + S-Adenosyl-L-homocysteine
- S-Adenosyl-L-methionine + (2R,3R)/(2S,3S)-3-Isopropylmalate <-> Unknown + S-Adenosyl-L-homocysteine
- S-Adenosyl-L-methionine + 3-Butylmalate <-> Unknown + S-Adenosyl-L-homocysteine
- S-Adenosyl-L-methionine + 2-(1-Methylethylidine)succinate <-> Unknown + S-Adenosyl-L-homocysteine
- S-Adenosyl-L-methionine + cis-Aconitate <-> Unknown + S-Adenosyl-L-homocysteine
- S-Adenosyl-L-methionine + Itaconate <-> Unknown + S-Adenosyl-L-homocysteine
- S-Adenosyl-L-methionine + D-threo-Isocitrate <-> Unknown + S-Adenosyl-L-homocysteine
- S-Adenosyl-L-methionine + Isocitrate <-> Unknown + S-Adenosyl-L-homocysteine
- S-Adenosyl-L-methionine + Citrate <-> Unknown + S-Adenosyl-L-homocysteine
- S-Adenosyl-L-methionine + Methylsuccinate <-> Unknown + S-Adenosyl-L-homocysteine
- S-Adenosyl-L-methionine + Succinate <-> Unknown + S-Adenosyl-L-homocysteine
- S-Adenosyl-L-methionine + Mesaconate <-> Unknown + S-Adenosyl-L-homocysteine
- S-Adenosyl-L-methionine + Tricarballylate <-> Unknown + S-Adenosyl-L-homocysteine
- S-Adenosyl-L-methionine + L-Malate <-> Unknown + S-Adenosyl-L-homocysteine
- S-Adenosyl-L-methionine + 2-Methylmaleate <-> Unknown + S-Adenosyl-L-homocysteine
- S-Adenosyl-L-methionine + Oxaloacetate <-> Unknown + S-Adenosyl-L-homocysteine
- S-Adenosyl-L-methionine + (E)-Glutaconate <-> Unknown + S-Adenosyl-L-homocysteine